Organism: Homo sapiens
Source: Phosphatome, subfamily

Members (6):
- CTDSP1, CTDSPL, SCP2, SCPEP1, SYCP1, SYCP3

Category: SCP